MPC3 (SGD:S000003475)
GO-CAM causal activity model. Organism: Saccharomyces cerevisiae S288C.

Annotated activities:
- MPC3 acts in pyruvate import into mitochondria [direct assay: PMID 25672363]
- MPC3 has pyruvate transmembrane transporter activity [mutant phenotype: PMID 22628554]
Other statements:
- MPC3 (located in mitochondrial membrane) [direct assay: PMID 22628558]
- MPC3 (located in mitochondrion) [high throughput direct assay: PMID 14576278]
- MPC3 (located in peroxisome) [direct assay: PMID 40012703]